MNXR174888: ATP phosphohydrolase (disaccharide-importing)

Reaction: agarotetraose (MNXM148864) [side 1] + H(+) (MNXM1) [side 1] + ADP (MNXM40333) [side 1] + phosphate (MNXM9) [side 1] = agarotetraose (MNXM148864) [side 2] + ATP (MNXM3) [side 1] + H2O (WATER) [side 1]
Mass and charge balanced. Transport between compartments.
EC numbers: 3.6.3.18 (Transferred entry: 7.5.2.2)

The same reaction in each source database:
- ModelSEED rxn18569 (ATP phosphohydrolase (disaccharide-importing); 3.6.3.18-RXN.ce.metaexp.CPD-8939_CPD-8939; oligosaccharide-transporting ATPase): H2O [inside] + ATP [inside] + agarotetraose [outside] = ADP [inside] + Phosphate [inside] + H+ [inside] + agarotetraose [inside]
